XMP biosynthesis via salvage pathway in Nitrobacter winogradskyi (strain ATCC 25391 / DSM 10237 / CIP 104748 / NCIMB 11846 / Nb-255)

Class: Purine metabolism

Sub-pathway: XMP from xanthine
Step 1 of 1: Xanthine-guanine phosphoribosyltransferase, gene gpt (Nwi_2188), UniProt Q3SQJ9, EC 2.4.2.-, 2.4.2.22
  guanine + 5-phospho-alpha-D-ribose 1-diphosphate => GMP + diphosphate [RHEA:25424]
  xanthine + 5-phospho-alpha-D-ribose 1-diphosphate => XMP + diphosphate [RHEA:10800]
  hypoxanthine + 5-phospho-alpha-D-ribose 1-diphosphate => IMP + diphosphate [RHEA:17973]
  Cofactors: Mg(2+)
  Location: Cell inner membrane; Peripheral membrane protein
  Function: Purine salvage pathway enzyme that catalyzes the transfer of the ribosyl-5-phosphate group from 5-phospho-alpha-D-ribose 1-diphosphate (PRPP) to the N9 position of the 6-oxopurines guanine and xanthine to form the corresponding ribonucleotides GMP (guanosine 5'-monophosphate) and XMP (xanthosine 5'-monophosphate), with the release of PPi. To a lesser extent, also acts on hypoxanthine.
  Evidence for the pathway: by sequence model
